Tetrahydrofolate interconversion in Pseudomonas aeruginosa (strain UCBPP-PA14)

Class: One-carbon metabolism

Member: Bifunctional protein FolD, gene folD (PA14_41350), UniProt Q02KT7, EC 1.5.1.5, 3.5.4.9
  (6R)-5,10-methylene-5,6,7,8-tetrahydrofolate + NADP(+) = (6R)-5,10-methenyltetrahydrofolate + NADPH [RHEA:22812]
  (6R)-5,10-methenyltetrahydrofolate + H2O = (6R)-10-formyltetrahydrofolate + H(+) [RHEA:23700]
  Evidence for the pathway: by sequence model
